Regulated entity: LARS1
Type: protein
Organism: Homo sapiens
Identifier: Q9P2J5
Protein name: Leucine--tRNA ligase, cytoplasmic

Curated causal relations that act on it:
- ATF4 (Cyclic AMP-dependent transcription factor ATF-4) increases the expression of LARS1 by transcriptional regulation.
  Evidence (PMID 33384352; Homo sapiens): QRICH1 promotes the expression of translation-related genes. our combined ChIP-seq and RNA-seq analyses identified that QRICH1 and ATF4 were enriched at the promoters of these specific tRNA synthetases, and that ER stress positively regulated their transcription (Fig. 4I). Together, these findings suggest that QRICH1 and ATF4 modulate tRNA metabolic processes to promote secreted protein synthesis during ER stress.
- LRRK2 (Leucine-rich repeat serine/threonine-protein kinase 2) down-regulates the activity of LARS1 by phosphorylation at Thr293 (NIFLVAAtLRPETMF).
  Evidence (PMID 30411383; in vitro): In this study, we elucidated that leucyl-tRNA synthetase (LRS) was an LRRK2 kinase substrate and identified T293 as an LRRK2 phosphorylation site. LRRK2-meidated LRS phosphorylation or G2019S can lead to impairment of LRS editing, increased ER stress, and accumulation of autophagy markers.